A compound

[Properties]
- Formula: C9H14OS3
- Exact mass: 234.0207
- Mol weight: 234.41

This compound is (E)-Ajoene.
KEGG compound C16758

[Cross-references]
- CAS: 92284-99-6
- PubChem: 96023282
- ChEBI: 80708
- J-GLOBAL: J468.837F
